CDIPT: innate immunity interactions
Curated in InnateDB. Organism: Homo sapiens.

- Complex of 11 interactors (physical association). anti tag coimmunoprecipitation, epithelial cell, embryonic kidney cell line, PMID 21903422
- Complex of 28 interactors (physical association). anti tag coimmunoprecipitation, epithelial cell, embryonic kidney cell line, PMID 21903422
- Complex of 6 interactors (physical association). anti tag coimmunoprecipitation, epithelial cell, embryonic kidney cell line, PMID 21903422